MNXR205840: reaction in the MetaNetX namespace

Reaction: IMP + H2O = alpha-D-Ribose 5-phosphate + hypoxanthine
Mass and charge balanced.
Compounds:
- IMP (MNXM1101868; chebi:58053), C10H11N4O8P, charge -2, SMILES O=C1NC=NC2=C1N=CN2[C@@H]1O[C@H](COP(=O)([O-])[O-])[C@@H](O)[C@H]1O
- H2O (WATER; mnx:WATER), H2O, charge 0, SMILES [H]O[H]
- alpha-D-Ribose 5-phosphate (MNXM1560737; vmhM:r5p), C5H9O8P, charge -2, SMILES O=P([O-])([O-])OC[C@@H]1O[C@@H](O)[C@@H](O)[C@H]1O
- hypoxanthine (MNXM732487; chebi:17368), C5H4N4O, charge 0, SMILES O=C1NC=NC2=C1NC=N2

The same reaction in each source database:
- VMH IMPPH: Water + IMP => Hypoxanthine + alpha-D-Ribose 5-phosphate
